MNXR172539: phosphinothricin acetyltransferase

Reaction: N-Acetyl-L-methionine sulfoximine + CoA = acetyl-CoA + L-methionine sulfoximine
Not balanced or not checked.
Compounds:
- N-Acetyl-L-methionine sulfoximine (MNXM1099991; sabiorkM:30569)
- CoA (MNXM727276; chebi:57287), C21H32N7O16P3S, charge -4, SMILES CC(C)(COP(=O)([O-])OP(=O)([O-])OC[C@H]1O[C@@H](N2C=NC3=C2N=CN=C3N)[C@H](O)[C@@H]1OP(=O)([O-])[O-])[C@@H](O)C(=O)NCCC(=O)NCCS
- acetyl-CoA (MNXM1104266; chebi:57288), C23H34N7O17P3S, charge -4, SMILES CC(=O)SCCNC(=O)CCNC(=O)[C@H](O)C(C)(C)COP(=O)([O-])OP(=O)([O-])OC[C@H]1O[C@@H](N2C=NC3=C2N=CN=C3N)[C@H](O)[C@@H]1OP(=O)([O-])[O-]
- L-methionine sulfoximine (MNXM1107530; chebi:87826), C5H12N2O3S, charge 0, SMILES CS(=N)(=O)CC[C@H]([NH3+])C(=O)[O-]
EC numbers: 2.3.1.183 (phosphinothricin acetyltransferase)

The same reaction in each source database:
- SABIO-RK 14705: Acetyl-CoA + L-Methionine sulfoximine = Coenzyme A + N-Acetyl-L-methionine sulfoximine
